# Coumermic acid + 2 dTDP-5-dimethyl-L-lyxose + 2 S-Adenosyl-L-methionine <=> Coumermycin D + 2 dTDP + 2 S-Adenosyl-L-homocysteine
KEGG reaction R06767

Equation:
Coumermic acid + 2 dTDP-5-dimethyl-L-lyxose + 2 S-Adenosyl-L-methionine <=> Coumermycin D + 2 dTDP + 2 S-Adenosyl-L-homocysteine

Compounds:
  S-Adenosyl-L-methionine (C00019, C15H22N6O5S)
  S-Adenosyl-L-homocysteine (C00021, C14H20N6O5S)
  dTDP (C00363, C10H16N2O11P2)
  Coumermic acid (C12479, C27H21N3O10)
  Coumermycin D (C12480, C43H49N3O18)
  dTDP-5-dimethyl-L-lyxose (C12481, C17H28N2O15P2)

Substrate-product pairs:
  S-Adenosyl-L-methionine / S-Adenosyl-L-homocysteine (RC00003)
  dTDP / dTDP-5-dimethyl-L-lyxose (RC00005)
  Coumermic acid / Coumermycin D (RC01684)

Pathways:
  Novobiocin biosynthesis (map00401)
  Biosynthesis of secondary metabolites (map01110)

Orthologs:
  L-demethylnoviosyl transferase (novM, cloM, K12711)
  demethyldecarbamoylnovobiocin O-methyltransferase (novP, cloP, K12712)

Comment:
  glycosyl transferase, CouM
  O-methyltransferase, CouP
  two-step reaction
